IDN 1529
Homo sapiens, Comparative Toxicogenomics Database, MeSH C118797

Effects on cell and tissue processes:
- IDN 1529 inhibits the reaction [Fluorouracil results in increased apoptotic process], in Tongue, Epithelial Cells, Cell Line, Tumor (PMID 10745178)
- IDN 1529 inhibits the reaction [Fluorouracil results in increased apoptotic process], in Mouth, Epithelial Cells, Tumor Cells, Cultured (PMID 10745178)
- IDN 1529 inhibits the reaction [Fluorouracil results in increased apoptotic process], in Mouth, Cell Line, Transformed (PMID 10745178)
- IDN 1529 inhibits the reaction [Fluorouracil results in increased apoptotic process], in Mouth, Epithelial Cells (PMID 10745178)
